Text mining of the figure suggests these Homo sapiens genes: SMAD4, SMAD7, MTOR, SMAD3, SMAD2, APC, SMAD1, SMAD5, CTNNB1

Caption: Canonical signaling pathways driving fibroblast activation and fibrogenesisMajor microenvironmental stimuli, including extracellular matrix cues, TGF-β, physiological stress, and inflammatory signals, initiate profibrotic signaling cascades. These inputs engage multiple receptor systems (PDGFR, TGFR, BMPR, Wnt, TLR, and IL-1R/TNFR),9,22,23,24,25 resulting in the activation of key downstream pathways. Principal effector modules include the PI3K/AKT/mTOR, Smad2/3, Smad1/5/8, β-catenin, and JNK/NF-κB axes. Coordinated signaling through these networks promotes transcriptional programs associated with fibroblast activation, extracellular matrix remodeling, and proinflammatory responses
Paper: Unlocking the potential of mRNA nanomedicines for comprehensive fibrosis therapy. Yue Yang, et al. Mol Ther Nucleic Acids. 2026 Jun 16;37(2). PMC13090323, F2
Pathway figure: Canonical signaling pathways driving fibroblast activation and fibrogenesisMajor microenvironmental stimuli, including extracellular matrix cues, TGFB, physiological stress, and inflammatory signals, initiate profibrotic signaling cascades
